6 reactions in ModelSEED biochemistry, ordered through shared intermediates.

1. rxn17602 | N-acylsphingosine galactosyltransferase | UDP-galactose + Ceramides <=> UDP + H+ + A-GALACTOSYLCERAMIDE | EC 2.4.1.47
2. rxn43650 | unnamed reaction | 3-phosphoadenylylsulfate + A-GALACTOSYLCERAMIDE <=> Adenosine 3-5-bisphosphate + H+ + galactosylceramide-sulfate | EC 2.8.2.11
3. rxn44988 | unnamed reaction | Ceramide + UDP-D-galactopyranose <=> UDP + H+ + A-GALACTOSYLCERAMIDE
4. rxn44606 | unnamed reaction | CMP-N-acetylneuraminate + A-GALACTOSYLCERAMIDE <=> CMP + H+ + Ganglioside-GM4
5. rxn06854 | 3'-Phosphoadenylylsulfate:digalactosylceramide 3'-sulfotransferase | 3-phosphoadenylylsulfate + Digalactosylceramide <=> Adenosine 3-5-bisphosphate + H+ + Digalactosylceramidesulfate | EC 2.8.2.11
6. rxn46384 | unnamed reaction | A-GALACTOSYLCERAMIDE + UDP-D-galactopyranose <=> UDP + H+ + Digalactosylceramide | EC 2.4.1.241

These steps belong to the MetaCyc pathway gala-series glycosphingolipids biosynthesis.
Classes: Sphingolipid Biosynthesis; Fatty Acid and Lipid Biosynthesis